Core mechanisms underlying LNP‐induced inflammatory responses
Decoding Undesirable Inflammatory Responses of Nucleic Acid‐Delivering Lipid Nanoparticles. Ruimin Hu, et al. Adv Sci (Weinh). 2026 Jun;13(33). PMC13271621, F1

Core mechanisms underlying LNP‐induced inflammatory responses. (a) Inflammation induced by LNP components. Cationic or ionized lipids: Their molecular structure‐dependent membrane instability is critical for endosomal escape, but this property may also directly destabilize endosomal membrane stability, activate PRRs such as TLRs, and initiate proinflammatory signaling pathways. Cholesterol: Excess cholesterol and its derivatives in LNPs increase membrane rigidity, enabling cellular recognition as a “danger signal” that triggers NLRP3 inflammasome assembly and activation. PEGylated lipids: They trigger hypersensitivity reactions and accelerate blood clearance by activating the complement system and inducing the production of anti‐PEG antibodies. Helper lipids: They indirectly affect the intensity of the above processes by regulating the fluidity and stability of the LNP membrane. (b) Amplification of inflammatory signals in internalizing mechanisms. Membrane damage and mitochondrial stress: Unbalanced perturbation of the endocytic membrane can lead to an imbalance of mitochondrial membrane potential and the generation of ROS, which in turn activate inflammatory pathways. Pores formed by membrane damage: Repair of small pores (< 10 nm) is usually mediated by the ESCRT complex and causes only low‐level inflammation. Irreparable macropores (> 50 nm) lead to leakage of cell contents, which act as DAMPs and trigger a high‐intensity inflammatory response. Endocytic pathways: LNPs endocytosis through non‐classical pathways, such as extracellular vesicles, can effectively bypass lysosomal degradation and achieve low‐inflammatory nucleic acid delivery. The classical lysosomal pathway is accompanied by the release of pro‐inflammatory signals during degradation. Immunogenicity of nucleic acid loads: Nucleic acids, such as mRNA, that are successfully released into the cytoplasm can be recognized by cytoplasmic PRRs, constituting another level of immune activation

Text mining of the figure suggests these Homo sapiens genes: NLRP3, MYD88, DSP, RIGI
